Pathway: protoporphyrin-IX biosynthesis
Organism: Xanthomonas citri pv. citri (strain 306)

Class: Porphyrin-containing compound metabolism

Sub-pathway: 5-aminolevulinate from L-glutamyl-tRNA(Glu)
Step 1 of 2: Glutamyl-tRNA reductase, gene hemA (XAC0945), UniProt Q8PNU4, EC 1.2.1.70
  (S)-4-amino-5-oxopentanoate + tRNA(Glu) + NADP(+) = L-glutamyl-tRNA(Glu) + NADPH + H(+) [RHEA:12344]
  Evidence for the pathway: by sequence model
Step 2 of 2: Glutamate-1-semialdehyde 2,1-aminomutase, gene hemL (XAC3420), UniProt Q8PH40, EC 5.4.3.8
  (S)-4-amino-5-oxopentanoate = 5-aminolevulinate [RHEA:14265]
  Cofactors: pyridoxal 5'-phosphate
  Location: Cytoplasm
  Evidence for the pathway: by sequence model

Sub-pathway: coproporphyrinogen-III from 5-aminolevulinate
Step 2 of 4: Porphobilinogen deaminase, gene hemC (XAC0622), UniProt Q8PPR3, EC 2.5.1.61
  4 porphobilinogen + H2O = hydroxymethylbilane + 4 NH4(+) [RHEA:13185]
  Cofactors: dipyrromethane
  Function: Tetrapolymerization of the monopyrrole PBG into the hydroxymethylbilane pre-uroporphyrinogen in several discrete steps.
  Evidence for the pathway: by sequence model
Step 4 of 4: Uroporphyrinogen decarboxylase, gene hemE (XAC3013), UniProt Q8PI85, EC 4.1.1.37
  uroporphyrinogen III + 4 H(+) = coproporphyrinogen III + 4 CO2 [RHEA:19865]
  Location: Cytoplasm
  Evidence for the pathway: by sequence model

Sub-pathway: protoporphyrinogen-IX from coproporphyrinogen-III (O2 route)
Step 1 of 1: Oxygen-dependent coproporphyrinogen-III oxidase, gene hemF (XAC4109), UniProt Q8PF76, EC 1.3.3.3
  coproporphyrinogen III + O2 + 2 H(+) = protoporphyrinogen IX + 2 CO2 + 2 H2O [RHEA:18257]
  Cofactors: a divalent metal cation
  Location: Cytoplasm
  Evidence for the pathway: by sequence model
